Organism: Erwinia carotovora subsp. atroseptica SCRI1043
Source: RegPrecise 3
Regulator type: Transcription factor
Regulation mode: repressor
Size: 9 genes in 4 operons
Method: comparative genomics reconstruction; positions are relative to the first gene's start codon

Regulated operons:
- glpF-glpK-glpX. Site: CGCTCATTAACGATAA at -107 (score 4.7). Genes: glpF (ECA4266): glycerol uptake facilitator protein; glpK (ECA4267): glycerol kinase; glpX (ECA4268): fructose 1,6-bisphosphatase II.
- glpD. Site: TGCTCGAAAACGAACA at -47 (score 5.3). Genes: glpD (ECA4141): aerobic glycerol-3-phosphate dehydrogenase.
- glpT-glpQ. Site: CGTTCGTAATAGAACA at -52 (score 4.5). Genes: glpT (ECA4166): glycerol-3-phosphate transporter; glpQ (ECA4167): glycerophosphoryl diester phosphodiesterase.
- glpA-glpB-glpC. Site: TGCTCTTTATCAAACA at -83 (score 4.7). Genes: glpA (ECA4165): anaerobic glycerol-3-phosphate dehydrogenase subunit A; glpB (ECA4164): anaerobic glycerol-3-phosphate dehydrogenase subunit B; glpC (ECA4163): anaerobic glycerol-3-phosphate dehydrogenase subunit C.

Regulon: GlpR regulon
Biological process: Glycerol utilization
Effector: Glycerol 3-phosphate
Regulator family: DeoR
Regulator locus tag: ECA4137
Regulog: GlpR - Enterobacteriales
